# 3-dehydroquinate dehydratase (gene AROD, UniProt Q4L4R1, HMDBP12966); also called 3-dehydroquinase, Type I DHQase, Type I dehydroquinase, DHQ1

Organism: Staphylococcus haemolyticus JCSC1435
EC: 4.2.1.10
Specific function: Involved in the third step of the chorismate pathway, which leads to the biosynthesis of aromatic amino acids. Catalyzes the cis-dehydration of 3-dehydroquinate (DHQ) and introduces the first double bond of the aromatic ring to yield 3-dehydroshikimate.
Domains: DHquinase_I (PF01487)

## Associated metabolites
D-Erythrose

## Pathways
Biosynthesis of amino acids (map01230); Biosynthesis of secondary metabolites (map01110); chorismate biosynthesis; Phenylalanine, tyrosine and tryptophan biosynthesis (map00400)

## Gene Ontology
Biological process: cellular amino acid biosynthetic process; aromatic amino acid family biosynthetic process; chorismate biosynthetic process
Molecular function: 3-dehydroquinate dehydratase activity

## References
PMID 16237012